megalomicin A biosynthesis

Source: MetaCyc pathway diagram

Identifier: PWY-7109

Processes:
1. NADPH + H+ + erythromycin D + O2 => NADP+ + H2O + erythromycin C
   catalysed by: EryK; MegK
2. dTDP-L-megosamine + erythromycin C => dTDP + H+ + megalomicin A
   catalysed by: dTDP-L-megosamine:erythromycin C L-megosaminyltransferase
